A biochemical reaction

## Equation
Vinylacetyl-CoA <=> Crotonoyl-CoA

## Compounds
* Crotonoyl-CoA (C00877, C25H40N7O17P3S)
* Vinylacetyl-CoA (C02331, C25H40N7O17P3S)

## Substrate-product pairs
* Crotonoyl-CoA / Vinylacetyl-CoA (RC01857)

## Pathways
* Butanoate metabolism (map00650)
* Metabolic pathways (map01100)

Name of this reaction: vinylacetyl-CoA Delta3-Delta2-isomerase
KEGG reaction R03031

## Enzymes
* vinylacetyl-CoA Delta-isomerase (EC 5.3.3.3)

## Orthologs
* 4-hydroxybutyryl-CoA dehydratase / vinylacetyl-CoA-Delta-isomerase (abfD, K14534)

## Cross-references
* RHEA: 10575
